Organism: Homo sapiens

Regulation collected from pathway and interaction resources:
- Binding partners, no direction known: ADRB1 [HPRD, LMPID; PMID 15086532, 23441177]; CALCR [HPRD, LMPID; PMID 15086532, 23441177]; CBX8 [HuRI, IntAct; PMID 25416956, 32296183]; CEP126 [HPRD, SPIKE; PMID 15383276, 17145710]; CFAP206 [HuRI, IntAct; PMID 25416956, 32296183]; CHRM1 [HPRD, LMPID; PMID 15086532, 23441177]; HTT [HPRD, IntAct, SPIKE; PMID 15383276, 32814053, 16713569]; LRIF1 [Lit-BM-17, SPIKE; PMID 15383276]; RTL10 [HINT, IntAct; PMID 33961781, 27107012]; TCF25 [HINT, HuRI, IntAct; PMID 33961781, 35271311, 25416956, 31515488, 32296183]; TXN2 [HuRI, IntAct; PMID 21988832, 32296183]; YWHAG [HINT, IntAct; PMID 35271311, 32814053]

Intercellular roles and location: intracellular

Target: GPRASP2
Identifier: Q96D09
Protein name: G protein-coupled receptor-associated sorting protein 2